EPHB2: pathway-derived functional interactions
Reactome functional interaction network. Organism: Homo sapiens.

EPHB2 acts on [activation, same complex, shared input] PAK1.
EPHB2 acts on [activation] CDC42, HRAS, KRAS, MAP3K7, MAP4K4, NRAS, PIK3CA, PIK3R1, RRAS, SDC2, SYNJ1.
EPHB2 acts on [catalysis, same complex, shared input] GIT1, L1CAM.
EPHB2 acts on [catalysis] MYL12A.
EPHB2 acts on and is acted on by [activation, same complex, shared input] FYN, SRC.
EPHB2 acts on and is acted on by [activation, same complex] BLK, FGR, HCK, LCK, LYN, YES1.
EPHB2 inhibits (-) [inhibition] PTK2.
EPHB2 is acted on by [activation] PTPN13.
EPHB2 is acted on by [catalysis] APH1A, APH1B, MMP2, MMP9, NCSTN, PSEN1, PSEN2, PSENEN.
EPHB2 is functionally linked, without direction, to [activation, catalysis, inhibition, same complex, shared input] RAC1.
EPHB2 is functionally linked, without direction, to [same complex, shared input] AP2A1, AP2A2, AP2B1, AP2M1, AP2S1, ARHGEF7, DNM1, EFNA5, EFNB1, EFNB2, EFNB3, ITSN1, KALRN, NCK1, NCK2, PAK3, RASA1, RGS3, SDCBP, TIAM1, WASL.
EPHB2 is functionally linked, without direction, to [shared input] EFNA1, EFNA2, EFNA3, EFNA4, EPHA1, EPHA10, EPHA2, EPHA3, EPHA4, EPHA5, EPHA6, EPHA7, EPHA8, EPHB1, EPHB3, EPHB4, EPHB6.